DKK1: innate immunity interactions
Curated in InnateDB. Organism: Homo sapiens.

- CTNNB1 physically interacts with DKK1 (physical interaction; DKK1 dna). chromatin immunoprecipitation assays, epithelial cell, colonic cancer cell line, PMID 17344318; cross-linking study, PMID 15592430